txl1
Schizosaccharomyces pombe, Gene Ontology annotations (PomBase)

Regulator gene: SPBC577.08c, thioredoxin-1-like protein Txl1

Targets (1):
- pap1 (SPAC1783.07c), DNA-binding transcription factor, oxidative stress-responsive Pap1/Caf3: target of protein-disulfide reductase activity, mutant phenotype, during or as part of negative regulation of transcription by RNA polymerase II, PMID 24268782
